3,3'-dipropyl-2,2'-thiadicarbocyanine
Rattus norvegicus, Comparative Toxicogenomics Database, MeSH C012944

Effects on cell and tissue processes:
- 3,3'-dipropyl-2,2'-thiadicarbocyanine results in decreased positive regulation of mitochondrial electron transport, NADH to ubiquinone, in Brain, Mitochondria (PMID 27510327)
